ent-isokaurene-2beta,3beta-diol (cpd32951) in ModelSEED biochemistry

formula C20H32O2, charge 0, mass 304.472; SMILES CC1=C[C@@]23CC[C@@H]4C(C)(C)[C@H](O)[C@H](O)C[C@@]4(C)[C@@H]2CC[C@@H]1C3; InChIKey WNDMUTXXXQEUPV-VWZCVCQNSA-N

MetaCyc CPD-20322; ChEBI 140275

Formed in:
- 2 O2 + 2 Reduced flavin + ent-Isokaurene <=> 2 H2O + 2 H+ + 2 Flavin + ent-isokaurene-2beta,3beta-diol (rxn42191, EC 1.14.14.76)
- O2 + Reduced flavin + 2alpha-hydroxy-ent-isokaurene <=> H2O + H+ + Flavin + ent-isokaurene-2beta,3beta-diol (rxn47680)
- 2 O2 + ent-Isokaurene + 2 reduced [NADPH--hemoprotein reductase] <=> 2 H2O + 2 H+ + ent-isokaurene-2beta,3beta-diol + 2 oxidized [NADPH--hemoprotein reductase] (rxn54078)
- O2 + 2alpha-hydroxy-ent-isokaurene + reduced [NADPH--hemoprotein reductase] <=> H2O + H+ + ent-isokaurene-2beta,3beta-diol + oxidized [NADPH--hemoprotein reductase] (rxn54079)